After the skin was injured to form a wound, the alarm signal has bound and activated the NLRP3 inflammasome by damage-associated molecular patterns (DAMPs) and pathogen-associated molecular patterns (PAMPs)
Metformin induces the M2 macrophage polarization to accelerate the wound healing via regulating AMPK/mTOR/NLRP3 inflammasome singling pathway. Liming Qing, et al. Am J Transl Res. 2019;11(2):655-668. PMC6413292, Figure 7

After the skin was injured to form a wound, the alarm signal has bound and activated the NLRP3 inflammasome by damage-associated molecular patterns (DAMPs) and pathogen-associated molecular patterns (PAMPs). The activation of NLRP3 inflammasome sustained a pro-inflammatory macrophage phenotype (M1) and inhibited upregulation of the pro-healing macrophage phenotype (M2). However, our studies results showed that metformin regulated AMPK/mTOR/NLRP3 inflammasome signaling axis to promote the M2 macrophages polarization which will accelerate the wound healing.

Candidate Homo sapiens genes, from OCR of the figure and alias matching: MTOR, PYCARD, PRKAA1, PRKAG2, PRKAG3, NLRP3, PRKAB2, PRKAG1, PRKAB1, PRKAA2
